A compound

## Properties
  Formula: C15H20N2O2
  Exact mass: 260.1525
  Mol weight: 260.3315

## Classification
  Phytochemical compounds > Alkaloids > Alkaloids derived from lysine > Quinolizidine alkaloids

Name of this compound: Baptifoline
KEGG compound C10755

## Cross-references
  CAS: 732-50-3
  PubChem: 12938
  ChEBI: 182504 2990
  KNApSAcK: C00002212 C00007722
  NIKKAJI: J448.217D
